Pathway figure: Phosphoproteome Integration Reveals Patient-Specific Networks in Prostate Cancer.
Paper: Phosphoproteome Integration Reveals Patient-Specific Networks in Prostate Cancer. Justin M. Drake, et al. Cell. ;166(4):1041-1054. PMC4985183, F6
Automatic matches of the figure's words to Homo sapiens gene names (unchecked): RBL2, ATM, DAXX, RB1, TF, PRKDC, TFDP1, NCOR2, MCM7, CTNNB1, TRIM33, NCOR1, EZH2, PML, RPA1, MYC, CDK2, ARID4A, SNW1, TRIM28, CREBBP, PARP1, TP53, CDK1, RPS3, CHAF1A, TRIM3, NUP214, APC, CHD4

Caption: Patient-specific networks were developed from the stemness pathway hallmarks and revealed distinct regions of the network were differentially activated across the CRPC patient samples. This suggests that while the stemness pathway hallmarks were enriched in all the patients evaluated, a patient-specific evaluation is needed to determine the precise targets for therapy. Genes and edges that are not represented in the patient-specific network but are in the scaffold network are shown in light grey.
